Pathway figure: Expression profiles of genes involved in the phenylpropanoid biosynthesis pathway
Paper: Four-Chlorophenoxyacetic Acid Treatment Induces the Defense Resistance of Rice to White-Backed Planthopper Sogatella furcifera. Wanwan Wang, et al. Int J Mol Sci. 2023 Nov;24(21). PMC10648403, F6
Text mining of the figure suggests these Homo sapiens genes: CPA3, CPA1, COMT, CAD

Caption: Expression profiles of genes involved in the phenylpropanoid biosynthesis pathway. The heat map provides differential gene expression profiles in control (Con-1, Con-2, Con-3) and 4-CPA-treated (4-CPA-1, 4-CPA-2, 4-CPA-3) plants. PAL, phenylalanine ammonia-lyase; C4H, trans-cinnamate 4-monooxygenase; 4CL, 4-coumarate-CoA ligase; CCR, cinnamoyl-CoA reductase; HCT, shikimate O-hydroxycinnamoyltransferase; C3H, coumarate-3-hydroxylase; CCOAOMT, caffeoyl-CoA O-methyltransferas; COMT, caffeic acid 3-O-methyltransferase; HCALDH, coniferyl-aldehyde dehydrogenase; F5H, ferulate-5-hydroxylase; CAD, cinnamyl-alcohol dehydrogenase; POD, peroxidase. The dot lines represented uncertain reaction processes in rice. The red arrows indicated the heatmap of each gene.
